Negative feedback regulation of FGF8 signaling by Sef (Mouse) ( FGF signaling pathway )

Organism: Mus musculus
Source: INOH (Pathway Commons 12) IEV_0003345

Evidence (PubMed): 15082862, 16111545

Steps:

Reaction 1: Binding
Inputs: FGFR1 [integral component of plasma membrane] + Sef (Il17rd) [integral component of plasma membrane]
Outputs: FGFR1:Sef [plasma membrane]
Where:
  FGFR1:Sef = complex of FGFR1, Sef (Il17rd)
Evidence (PubMed): 11802164, 15082862, 16111545

Genes (2): Fgfr1, Il17rd